# IQ and ubiquitin-like domain-containing protein
KEGG ortholog K24838
Symbol: IQUB

[Functional classification]
  KEGG Orthology (KO) > Brite Hierarchies > Protein families: signaling and cellular processes > Domain-containing proteins not elsewhere classified
  Domain-containing proteins not elsewhere classified > Other domain-containing proteins > IQ domain-containing proteins

[Genes in model organisms]
  Homo sapiens (human): IQUB
  Mus musculus (house mouse): Iqub
  Drosophila melanogaster (fruit fly): CG13855
  Rattus norvegicus (rat): Iqub
  Danio rerio (zebrafish): iqub

[References]
  Cho KJ et al. ZMYND10 stabilizes intermediate chain proteins in the cytoplasmic pre-assembly of dynein arms. PLoS Genet 14:e1007316 (2018) doi:10.1371/journal.pgen.1007316
